Category: ecm interaction col
Organism: Homo sapiens
Source: ICELLNET, functional category of intercellular communication
Parent category: receptor

Members (7):
1. DDR1, DDR2, ITGA1, ITGA10, ITGA11, ITGA2, ITGB1